Crbn (cereblon)
Mus musculus, UbiBrowser, known E3 ligase substrates

E3 family: SINGLE_OTHER

Substrates (2):
- Ikzf1 (IKAROS family zinc finger 1): Here we found that IMiD compounds cause selective ubiquitination and degradation of the transcription factor IKZF1 in CD34+ cells by the Cereblon (CRBN) E3 ubiquitin ligase.; PMID 29496670
- AMPK GAMMA: PMID 32333926
